EC 1.5.7.3: N,N-dimethylglycine/sarcosine dehydrogenase (ferredoxin)

Class: Oxidoreductases (EC 1.-.-.-) > Acting on the CH-NH group of donors (EC 1.5.-.-) > With an iron-sulfur protein as acceptor (EC 1.5.7.-)
Reaction catalysed:
- oxidized 2[4Fe-4S]-[ferredoxin] + N,N-dimethylglycine + H2O = reduced 2[4Fe-4S]-[ferredoxin] + sarcosine + formaldehyde + 2 H(+)
- oxidized 2[4Fe-4S]-[ferredoxin] + sarcosine + H2O = reduced 2[4Fe-4S]-[ferredoxin] + formaldehyde + glycine + 2 H(+)
Rhea reactions: oxidized 2[4Fe-4S]-[ferredoxin] + sarcosine + H2O = reduced 2[4Fe-4S]-[ferredoxin] + glycine + formaldehyde + 2 H(+) (RHEA:74155); oxidized 2[4Fe-4S]-[ferredoxin] + N,N-dimethylglycine + H2O = reduced 2[4Fe-4S]-[ferredoxin] + sarcosine + formaldehyde + 2 H(+) (RHEA:74167)
Comments:
- This bacterial enzyme is involved in degradation of glycine betaine.
- The enzyme contains non-covalently bound FAD and NAD(P) cofactors, and catalyzes the demethylation of both N,N-dimethylglycine and sarcosine, releasing formaldehyde and forming glycine as the final product.
- The enzyme can utilize both NAD(+) and NADP(+), but the catalytic efficiency with NAD(+) is ~5-fold higher.
- The native electron acceptor of the enzyme is a membrane-bound clostridial-type ferredoxin, which transfers the electrons to an electron-transfer flavoprotein (ETF).
Cofactors recorded on its proteins: FAD (1), NAD(+) (1), NADP(+) (1)

Swiss-Prot proteins (1 in 1 organisms):
- Chromohalobacter israelensis (strain ATCC BAA-138 / DSM 3043 / CIP 106854 / NCIMB 13768 / 1H11) (Chromohalobacter salexigens): ddhC (Q1QYW1)
